# DNM1L
Organism: Homo sapiens

Complexes listed under this subunit:
DNM1L x8, MIEF2 x8 [PDB; PDB:5wp9]
DNM1L-FIS1 complex: DNM1L, FIS1 [CORUM, Compleat; PMID 12861026]
DNM1L x2 [PDB; PDB:3w6o, PDB:9n7z, PDB:8skn, PDB:3w6p, PDB:4bej, PDB:3w6n, PDB:8t1h, PDB:8v8t]